C7a-C7a:O7a-O7a:C1c+O6a-C1c+O6a
KEGG reaction class RC03595 (atom-type changes at the reaction centre, the different atoms and the matched atoms)

Substrate-product pairs
  Glucose monomycolate / Trehalose monomycolate

Reactions
  Trehalose monomycolate + D-Glucose <=> alpha,alpha-Trehalose + Glucose monomycolate (R13280)

Pathways
  Mycolic acid biosynthesis (rn00074)
  Metabolic pathways (rn01100)

Orthologs
  diacylglycerol O-acyltransferase / trehalose O-mycolyltransferase / mycolyltransferase Ag85 [EC:2.3.1.20 2.3.1.122 2.3.1.-] (K18851)
